MNXR200688: reaction in the MetaNetX namespace

Reaction: PMF (MNXM01) [side 1] + partially degraded S. cerevisiae mannan (extracellular) (MNXM1566563) [side 2] = PMF (MNXM01) [side 2] + partially degraded S. cerevisiae mannan (periplasm) (MNXM1566564) [side 1]
Mass and charge balanced. Transport between compartments.
Compounds:
- PMF (MNXM01; mnx:PMF), H, charge 1, SMILES [H+]
- partially degraded S. cerevisiae mannan (extracellular) (MNXM1566563; metacycM:Partially-Degraded-Yeast-Mannan), C60H102O54P, charge -1, SMILES O=P([O-])(OC[C@H]1O[C@@H](O[C@@H]2[C@H](OC[C@H]3O[C@@H](O)[C@@H](O)[C@@H](O)[C@@H]3O)O[C@H](CO[C@@H]3O[C@H](CO[C@@H]4O[C@H](CO)[C@@H](O)[C@H](O)[C@@H]4O[C@@H]4O[C@H](CO)[C@@H](O)[C@H](O)[C@@H]4O)[C@@H](O)[C@H](O)[C@@H]3O)[C@@H](O)[C@@H]2O)[C@@H](O[C@@H]2O[C@H](CO)[C@@H](O)[C@H](O[C@@H]3O[C@H](CO)[C@@H](O)[C@H](O)[C@@H]3O)[C@@H]2O)[C@@H](O)[C@@H]1O)O[C@@H]1O[C@H](CO)[C@@H](O)[C@H](O[C@@H]2O[C@H](CO)[C@@H](O)[C@H](O)[C@@H]2O)[C@@H]1O
- partially degraded S. cerevisiae mannan (periplasm) (MNXM1566564; metacycM:Partially-Degraded-Yeast-Mannan-Periplasm), C60H102O54P, charge -1, SMILES O=P([O-])(OC[C@H]1O[C@@H](O[C@@H]2[C@H](OC[C@H]3O[C@@H](O)[C@@H](O)[C@@H](O)[C@@H]3O)O[C@H](CO[C@@H]3O[C@H](CO[C@@H]4O[C@H](CO)[C@@H](O)[C@H](O)[C@@H]4O[C@@H]4O[C@H](CO)[C@@H](O)[C@H](O)[C@@H]4O)[C@@H](O)[C@H](O)[C@@H]3O)[C@@H](O)[C@@H]2O)[C@@H](O[C@@H]2O[C@H](CO)[C@@H](O)[C@H](O[C@@H]3O[C@H](CO)[C@@H](O)[C@H](O)[C@@H]3O)[C@@H]2O)[C@@H](O)[C@@H]1O)O[C@@H]1O[C@H](CO)[C@@H](O)[C@H](O[C@@H]2O[C@H](CO)[C@@H](O)[C@H](O)[C@@H]2O)[C@@H]1O

The same reaction in each source database:
- MetaCyc TRANS-RXN-1546: partially degraded S. cerevisiae mannan (extracellular) [outside] + H+ [inside] => partially degraded S. cerevisiae mannan (periplasm) [inside] + H+ [outside]
